Causal activity model. Organism: Danio rerio.

1. activity of jak3 [mutant phenotype: PMID 36291730]
   is causally upstream of or within lymphocyte differentiation [mutant phenotype: PMID 36291730]
Other statements:
- jak3
- lymphocyte differentiation
- molecular_function

Gene products: jak3

Model: Lymphocyte differentiation enabled by jak3 Drer